Relations of Homo sapiens ADH1C in Comparative Toxicogenomics Database, through Pathway Commons
Pathway Commons computed the links between genes from records about chemicals. Many just mean that two genes share a chemical or a treatment in the cited papers.

ADH1C catalyses a step that precedes the step catalysed by ADH1B [PMID 2296157, 4436331, 8460164, 9806434, 9823300, 11128434 and 6 more]; ALDH1A1 [PMID 9982, 224930, 270680, 427099, 1755855, 1889753 and 30 more]; ALDH1B1 [PMID 7779080, 15138216]; ALDH2 [PMID 8512495, 8850269, 9273829, 10780266, 10826103, 11535626 and 10 more]; ALDH3A1 [PMID 2296157, 3466164, 6487654, 9823300, 10424772, 11762128 and 6 more]; ALDH9A1 [PMID 2296157, 6487654, 9823300, 11762128, 12071861, 12592711 and 4 more]; CYP2E1 [PMID 10826103, 15138216].
ADH1C changes the state of ALDH3B1 [PMID 15138216, 20699116]; CASP3 [PMID 15138216, 35158046]; CSF2 [PMID 14619338, 15138216]; CXCL8 [PMID 15138216]; NFKB1 [PMID 10799556, 15138216]; NFKB2 [PMID 10799556, 15138216]; NFKBIA [PMID 10799556, 15138216]; PARP1 [PMID 15138216, 35158046]; PTK2 [PMID 14722101, 15138216, 16814256]; RELA [PMID 10799556, 15138216].
ADH1C controls consumption of ethanol [PMID 9982, 270680, 427099, 1755855, 1985938, 4504607 and 11 more]; ethylene glycol [PMID 21167143]; methanol [PMID 9806434, 11128434, 11762128, 12592711, 21167143]; propan-2-ol [PMID 21167143].
ADH1C controls production of acetaldehyde [PMID 9982, 270680, 427099, 1755855, 1985938, 4504607 and 8 more].
ADH1C has its expression controlled by INS [PMID 28628672].
ADH1C has its state changed by CXCL8 [PMID 25435355, 28238931]; HSPA1A [PMID 25435355, 31730894].
ADH1C is affected by 17beta-estradiol [PMID 20106945]; 2,3,7,8-tetrachlorodibenzodioxine [PMID 20106945, 22298810, 26159488]; 3-isobutyl-1-methyl-7H-xanthine [PMID 28628672]; CGP 52608 [PMID 28238834]; N(alpha)-methyl-L-tryptophan [PMID 31054353]; Omeprazole [PMID 12040753]; aflatoxin B1 [PMID 20106945, 27153756]; all-trans-retinoic acid [PMID 23830798]; atazanavir sulfate [PMID 33819548]; benzo[a]pyrene [PMID 25435355, 27901495, 32234424]; bisphenol A [PMID 29275510]; bosentan [PMID 29761207]; chenodeoxycholic acid [PMID 33819548]; cimetidine [PMID 23220590]; cyclosporin A [PMID 20106945, 33819548]; deoxycholic acid [PMID 33819548]; dexamethasone [PMID 25047013, 28628672]; dioxygen [PMID 19695866]; endosulfan [PMID 26159488]; ethanol [PMID 23300006]; fenofibrate [PMID 25572481]; fomepizole [PMID 21167143]; glycochenodeoxycholic acid [PMID 33819548]; glycocholic acid [PMID 33819548]; glycodeoxycholic acid [PMID 33819548].
ADH1C is affected by indometacin [PMID 28628672]; nefazodone [PMID 33819548]; obeticholic acid [PMID 27939613]; ouabain [PMID 17268060]; paracetamol [PMID 21420995, 33819548]; pentachlorophenol [PMID 19822198]; perfluorooctanoic acid [PMID 27153767]; progesterone [PMID 20864642]; propanal [PMID 26079696]; rifampicin [PMID 12040753]; rotenone [PMID 29955902]; silicon dioxide [PMID 25895662]; sodium arsenite [PMID 29301061]; tartrazine [PMID 33819548]; troglitazone [PMID 25572481]; valproic acid [PMID 29154799, 29501571].
ADH1C is in a complex with RORA.